BIM 23295
Type: peptide

Targets:
1. SST3 receptor [Sstr3] (agonist, full agonist; pKi 8.2; rat; PMID 9600011)
2. SST4 receptor [SSTR4] (agonist, full agonist; pKi 8.5; human; PMID 9600011)